microRNA: hsa-miR-4662a-5p
Species: Homo sapiens
Database: miRTarBase
Content: experimentally tested microRNA to target interactions; genes are those of the organism named

Weak evidence from HITS-CLIP, PMID 19536157 (2):
- BEND3 (BEN domain containing 3)
- GPR26 (G protein-coupled receptor 26)

Weak evidence from HITS-CLIP, PMID 21572407 (2):
SIRAL2 LIX1L

Weak evidence from HITS-CLIP, PMID 23313552 (11):
ALG1, CD300LG, DENND5B, DST, DUSP2, FAM234B, IFNLR1, QPCTL, SMIM12, SMU1, WDR41

Weak evidence from HITS-CLIP, PMID 23706177 (1):
- GLP2R (glucagon like peptide 2 receptor)

Weak evidence from HITS-CLIP, PMID 23824327 (29):
- MSRB3 (methionine sulfoxide reductase B3)
- FAHD1 (FAH domain containing oxaloacetate decarboxylase 1)
- KREMEN1 (kringle containing transmembrane protein 1)
- FCHSD2 (FCH and double SH3 domains 2)
- RBMS1 (RNA binding motif single stranded interacting protein 1)
- DNAAF10 (dynein axonemal assembly factor 10)
- KIR3DX1 (killer cell immunoglobulin like receptor, three Ig domains X1 (pseudogene))
- IGF2 (insulin like growth factor 2)
- MLF2 (myeloid leukemia factor 2)
- TIMM29 (translocase of inner mitochondrial membrane 29)
- API5 (apoptosis inhibitor 5)
- SLC39A11 (solute carrier family 39 member 11)
- MACC1 (MET transcriptional regulator MACC1)
- PPP1R3B (protein phosphatase 1 regulatory subunit 3B)
- RNF19B (ring finger protein 19B)
- WDR37 (WD repeat domain 37)
- ZNF25 (zinc finger protein 25)
- CCS (copper chaperone for superoxide dismutase)
- NDNF (neuron derived neurotrophic factor)
- ZNF677 (zinc finger protein 677)
- ZNF786 (zinc finger protein 786)
- C20orf144 (chromosome 20 open reading frame 144)
- CCDC69 (coiled-coil domain containing 69)
- XIAP (X-linked inhibitor of apoptosis)
- ICA1L (islet cell autoantigen 1 like)
- NTMT1 (N-terminal Xaa-Pro-Lys N-methyltransferase 1)
- UEVLD (UEV and lactate/malate dehyrogenase domains)
- VHL (von Hippel-Lindau tumor suppressor)
- UBN2 (ubinuclein 2)

Weak evidence from HITS-CLIP, PMID 27418678 (3):
DCPH1 REEP3 ZYG11B

Weak evidence from HITS-CLIP, PMID 28735896 (2):
- GDF5-AS1 (GDF5 antisense RNA 1)
- SLC2A6 (solute carrier family 2 member 6)

Weak evidence from PAR-CLIP, PMID 20371350 (7):
APLN, HCFC1, JADE3, PDXP, TMED4, ZNF703, ZRANB3

Weak evidence from PAR-CLIP, PMID 21572407 (7):
- CLPP (caseinolytic mitochondrial matrix peptidase proteolytic subunit)
- FN3KRP (fructosamine 3 kinase related protein)
- GNAT1 (G protein subunit alpha transducin 1)
- MAVS (mitochondrial antiviral signaling protein)
- PPP4R2 (protein phosphatase 4 regulatory subunit 2)
- RIMOC1 (RAB7A interacting MON1-CCZ1 complex subunit 1)
- RNF138 (ring finger protein 138)

Weak evidence from PAR-CLIP, PMID 22012620 (10):
C6orf89, TMED3, TRIM56, FRK, NEURL1B, ZNF329, TTC22, AKNA, HIF1A, CSNK2A1

Weak evidence from PAR-CLIP, PMID 22100165 (38):
ACADSB, BACE2, C21orf91, CA5B, CFAP65, DDTL, FGF9, GLRA2, HCN1, HOOK3, INTS6, KDM5A, KLHDC10, KLHL20, KPNA1, LMOD3, LRATD2, MTX3, NAMPT, OLA1, PAPOLA, PPIC, ROCK1, RWDD1, SCARF1,
SEC62, SOD2, SPART, SPRED1, STS, TFDP2, TMEM245, TXN, VAT1L, ZBTB10, ZDHHC21, ZIC4, ZNF70

Weak evidence from PAR-CLIP, PMID 22291592 (5):
- ABHD17B (abhydrolase domain containing 17B, depalmitoylase)
- CISD1 (CDGSH iron sulfur domain 1)
- INO80B (INO80 complex subunit B)
- PLAAT3 (phospholipase A and acyltransferase 3)
- SRGAP2 (SLIT-ROBO Rho GTPase activating protein 2)

Weak evidence from PAR-CLIP, PMID 23446348 (16):
- CNKSR3 (CNKSR family member 3)
- CRCP (CGRP receptor component)
- DHX33 (DEAH-box helicase 33)
- FEM1B (fem-1 homolog B)
- GTF2A1 (general transcription factor IIA subunit 1)
- IPO9 (importin 9)
- ITPRIPL2 (ITPRIP like 2)
- ORAI2 (ORAI calcium release-activated calcium modulator 2)
- OSBPL3 (oxysterol binding protein like 3)
- PPWD1 (peptidylprolyl isomerase domain and WD repeat containing 1)
- SHROOM4 (shroom family member 4)
- SREK1IP1 (SREK1 interacting protein 1)
- SYNPO2L (synaptopodin 2 like)
- TRAF3IP2 (TRAF3 interacting protein 2)
- UBXN2A (UBX domain protein 2A)
- ZNF620 (zinc finger protein 620)

Weak evidence from PAR-CLIP, PMID 23592263 (8):
BANK1, LSP1, PTPRF, TAGLN2, TAOK1, TEX261, TRIP4, VPS36

Weak evidence from PAR-CLIP, PMID 23708386 (1):
PAQR7

Weak evidence from PAR-CLIP, PMID 26701625 (1):
ZNF609

Weak evidence from PAR-CLIP, PMID 27292025 (10):
NCBP3, RMDN1, MAN1A2, ZMAT2, SURF4, PGAP1, FAT3, GRK4, PSD4, MED29
